MNXR147664: naringenin,[reduced NADPH---hemoprotein reductase]:oxygen oxidoreductase (3'-hydroxylating)

Reaction: (S)-eriodictyol (MNXM1326) + [Oxidized NADPH---hemoprotein reductase] (MNXM729103) + H2O (WATER) = [Reduced NADPH---hemoprotein reductase] (MNXM728239) + O2 (MNXM735438) + (2S)-naringenin (MNXM738152)
Not balanced or not checked.
Compounds:
- (S)-eriodictyol (MNXM1326; chebi:28412), C15H12O6, charge 0, SMILES O=C1C[C@@H](C2=CC(O)=C(O)C=C2)OC2=C1C(O)=CC(O)=C2
- [Oxidized NADPH---hemoprotein reductase] (MNXM729103; keggC:C03161)
- H2O (WATER; mnx:WATER), H2O, charge 0, SMILES [H]O[H]
- [Reduced NADPH---hemoprotein reductase] (MNXM728239; keggC:C03024)
- O2 (MNXM735438; chebi:15379), O2, charge 0, SMILES O=O
- (2S)-naringenin (MNXM738152; chebi:17846), C15H12O5, charge 0, SMILES O=C1C[C@@H](C2=CC=C(O)C=C2)OC2=CC(O)=CC(O)=C12
EC numbers: 1.14.14.81 (flavonoid 3',5'-hydroxylase); 1.14.14.82 (flavonoid 3'-monooxygenase)

The same reaction in each source database:
- KEGG R02442 (naringenin,[reduced NADPH---hemoprotein reductase]:oxygen oxidoreductase (3'-hydroxylating)): Naringenin + [Reduced NADPH---hemoprotein reductase] + Oxygen <=> Eriodictyol + [Oxidized NADPH---hemoprotein reductase] + H2O
